Candidate Homo sapiens genes, from OCR of the figure and alias matching: CP, PRKCA, FOXO1, CCNO, IFNG

Caption: Connectivity of differentially expressed genes in the important signaling pathways in the Type 2 Diabetes subjects, relative to non-diabetic controls, depicting the connectivity between differentially expressed genes (those with ≥ 2-fold change, t-test, p < 0.05). Geometric figures in red denote upregulated genes, and those that are green indicate downregulation. Genes in the top 3 networks (from our experimental set of 1657 genes) were allowed to grow our pathway with the direct/indirect relationship from the IPA knowledge base. Solid interconnecting lines show the genes that are directly connected, and the dotted lines signify the indirect connections between the genes and cellular functions. Canonical pathways for signaling that are highly represented are shown within the box. Genes in uncolored notes were integrated into computational generated networks based on evidence stored in the IPA knowledge base.
Paper: Transcriptional Profiling and Biological Pathway(s) Analysis of Type 2 Diabetes Mellitus in a Pakistani Population . Zarish Noreen, et al. Int J Environ Res Public Health. 2020 Aug;17(16):5866. PMC7460550, F2
Pathway figure: Transcriptional Profiling and Biological Pathway(s) Analysis of Type 2 Diabetes Mellitus in a Pakistani Population
